GV 150013X
organism not stated, Comparative Toxicogenomics Database, MeSH C111554

Interactions in context:
- GV 150013X binds to and results in decreased activity of CCKBR protein (PMID 9922984)
